Curated lipid reactions of one Drosophila melanogaster enzyme (SwissLipids):

1. NAD+ + 17beta-hydroxy-5alpha-androstan-3-one => NADH + 5alpha-androstane-3,17-dione + H+ (RHEA:41993)
2. NAD+ + 5alpha-pregnan-20beta-ol-3-one => 5alpha-pregnane-3,20-dione + H+ + NADH (RHEA:42009)
3. cortisol + NAD+ => NADH + H+ + 11beta,17alpha-dihydroxypregn-4-ene-3,20,21-trione (RHEA:42013)
4. NAD+ + cortisone => 17alpha-hydroxypregn-4-en-3,11,20-trione-21-al + NADH + H+ (RHEA:42017)
5. NAD+ + 21-hydroxypregn-4-ene-3,11,20-trione => pregn-4-ene-3,11,20,21-tetraone + NADH + H+ (RHEA:42021)
6. 3beta,7beta-dihydroxy-5beta-cholan-24-oate + NAD+ => NADH + 3beta-hydroxy-7-oxo-5beta-cholan-24-oate + H+ (RHEA:42025)
7. 3alpha,7beta-dihydroxy-5beta-cholan-24-oate + NAD+ => H+ + 3alpha-hydroxy-7-oxo-5beta-cholan-24-oate + NADH (RHEA:42029)
8. 17beta-estradiol + NAD+ => NADH + estrone + H+ (RHEA:24613)
9. 17beta-hydroxy-5alpha-androstan-3-one + NADH + H(+) => 5alpha-androstane-3alpha,17beta-diol + NAD(+) (RHEA:42006)
10. acetoacetyl-CoA + NADH + H(+) => (3S)-3-hydroxybutanoyl-CoA + NAD(+) (RHEA:30801)
11. (3S)-hydroxybutanoyl-CoA + NAD+ => acetoacetyl-CoA + H+ + NADH (RHEA:30800)

The entry described above is scu (3-hydroxyacyl-CoA dehydrogenase type-2, O18404), Drosophila melanogaster.